MNXR133289: glutamate--cysteine ligase

Reaction: L-gamma-Glutamyl-3-chloro-L-alanine (MNXM168116) + ADP (MNXM40333) + phosphate (MNXM9) = ATP (MNXM3) + 3-chloro-L-alanine (MNXM733149) + L-glutamate (MNXM741173)
Not balanced or not checked.
EC numbers: 6.3.2.2 (glutamate--cysteine ligase)

The same reaction in each source database:
- SABIO-RK 7215: ATP + L-Glutamate + 3-Chloro-L-alanine = ADP + Phosphate + L-gamma-Glutamyl-3-chloro-L-alanine
